Reaction: CoA-18-COOH-16E-dinor-LTE5 (MNXM164681) + H2O2 (MNXM732620) = O2 (MNXM735438) + CoA-omega-COOH-dinor-LTE4 (MNXM736786)
Mass and charge balanced.

The same reaction in each source database:
- BiGG: Hydrogen peroxide + CoA-18-COOH-16E-dinor-LTE5 = O2 O2 + CoA-omega-COOH-dinor-LTE4

Names: RE3580

Source identifiers: BiGG RE3580X
MetaNetX MNXR103981
